Caption: Overview of cholangiocyte role in biliary functions. (A) Intrahepatic bile ducts are lined by both large and small cholangiocytes. Under physiologic conditions, cholangiocytes (large cholangiocytes preferentially) modify ductal bile by a sequence of secretory and absorptive processes mediated by membrane exchangers. This modification mainly leads to the formation of bicarbonate rich bile. Cholangiocytes also secrete vascular endothelial growth factor (VEGF) and nerve growth factor (NGF), which are regulated by microRNA 125b and let-7a, respectively. (B) The formation of bicarbonate rich bile is enhanced by stimulation with secretin and adenosine 3′,5′-cyclic monophosphate (cAMP), which increase in response to liver insult. The liver behaves as a neuroendocrine compartment in response to injury and starts to respond to hormones and peptides in an autocrine as well as paracrine manner. Liver injury is subsequently followed by large cholangiocyte proliferation under the influence of these factors (neurotransmitters, gastrointestinal peptides, steroids). The large, but not the small, bile ducts express secretin receptor (SR) and somatostatin receptor 2 (SSTR2) and respond to secretin and somatostatin. Biliary hyperplasia results in cholestasis, which further results in human biliary disorders such as primary sclerosing cholangitis (PSC) and primary biliary cirrhosis (PBC). Occasionally, in response to specific events injury or drug administration, small cholangiocytes proliferate by a d-myo-inositol 1,4,5-triphosphate (IP3)-mediated signaling pathway, often to compensate for the lack of large cholangiocyte proliferation and thus maintain the biliary mass. Bottom: Isolation of small (right), approximately 9-μm diameter, and large (left), approximately 13-μm diameter, cholangiocytes from human SV-40 transformed cholangiocytes (H69 cells). Small and large human cholangiocytes were purified by counterflow elutriation followed by immunoaffinity purification. Original magnification: ×800.
Paper: Functional and Structural Features of Cholangiocytes in Health and Disease. Luca Maroni, et al. Cell Mol Gastroenterol Hepatol. 2015 Jul;1(4):368-380. PMC4530547, F1
Pathway figure: Overview of cholangiocyte role in biliary functions
